DDX31: innate immunity interactions
Curated in InnateDB. Organism: Homo sapiens.

RNF2 interacts with DDX31 (physical association). anti bait coimmunoprecipitation, epithelial cell, prostate gland, PMID 24457600; affinity chromatography technology, PMID 24457600